Reaction: acetyl-CoA:N-terminal-Met-[tubulin] Met-Nalpha-acetyltransferase
KEGG reaction R12978

Equation:
Acetyl-CoA + N-Terminal-L-methionyl-[tubulin] <=> N-Terminal-Nalpha-acetyl-L-methionyl-[tubulin] + CoA

Compounds:
- CoA (C00010, C21H36N7O16P3S)
- Acetyl-CoA (C00024, C23H38N7O17P3S)
- N-Terminal-L-methionyl-[tubulin] (C22490, C7H13N2O3SR(C2H2NOR)n)
- N-Terminal-Nalpha-acetyl-L-methionyl-[tubulin] (C22491)

Enzymes:
- tubulin N-terminal N-acetyltransferase NAT9 (EC 2.3.1.308)
